EC 1.4.3.19: glycine oxidase (BRENDA) (part 1 of 3)
Reaction: 2-iminoacetate + H2O = glyoxylate + NH3
Class: Oxidoreductases > Acting on the CH-NH2 group of donors > With oxygen as acceptor
Synonyms: glycin oxidase, glycine:oxygen oxidoreductase (deaminating), GO, GOX, GoxA, GOXK, GoxR, LodA, ThiO
BRENDA pathways: glycine metabolism
KEGG pathways: Arginine and proline metabolism; Glycine, serine and threonine metabolism; Thiamine metabolism
MetaCyc pathways: butanol and isobutanol biosynthesis (engineered); glyphosate degradation II; thiazole component of thiamine diphosphate biosynthesis II

Nishiya, Y.; Imanaka, T. Purification and characterization of a novel glycine oxidase from Bacillus subtilis (1998), FEBS Lett., 438, 263-266.
Organisms: Bacillus subtilis
Substrates and products: D-2-aminobutyrate + H2O + O2 -> ? + NH3 + H2O2 (2.2% of the activity with sarcosine); D-Ala + H2O + O2 -> pyruvate + NH3 + H2O2 (7.4% of the activity with sarcosine); D-Pro + H2O + O2 -> ? + NH3 + H2O2 (15.1% of the activity with sarcosine); D-Val + H2O + O2 -> ? + NH3 + H2O2 (4.8% of the activity with sarcosine); glycine + H2O + O2 -> glyoxylate + NH3 + H2O2 (77.4% of the activity with sarcosine); N-ethylglycine + H2O + O2 -> glyoxylate + ethylamine + H2O2 (85.3% of the activity with sarcosine); N-methyl-D-Ala + H2O + O2 -> ? + NH3 + H2O2 (16.9% of the activity with sarcosine); sarcosine + H2O + O2 -> glyoxylate + methylamine + H2O2
Cofactors: flavin (flavoprotein)
Inhibitors (-): Ag2+ (2.0 mM); Cd2+ (2.0 mM); Cu2+ (2.0 mM); Hg2+ (2.0 mM); PCMB (2.0 mM)
KM: 0.22 mM for sarcosine; 0.66 mM for N-ethylglycine; 0.99 mM for Gly; 46 mM for D-Pro; 81 mM for D-Ala
kcat: 1.1 s-1 for D-Ala; 1.3 s-1 for Gly; 1.3 s-1 for D-Pro; 1.4 s-1 for N-ethylglycine; 1.6 s-1 for sarcosine
Subunits: tetramer (4 * 42000, SDS-PAGE)
Molecular weight: 42000 Da (4 * 42000, SDS-PAGE); 159000 Da (gel filtration)
pH optimum: 8
Temperature optimum: 45 °C
pH stability: 7.5-8.5 (25°C, 5 h, most stable)
Thermal stability: 25 °C (5 h, most stable between pH 7.5 and 8.5); 45 °C (10 min, stable up to)
Purification: recombinant enzyme expressed in Escherichia coli

Molla, G.; Motteran, L.; Job, V.; Pilone, M.S.; Pollegioni, L. Kinetic mechanisms of glycine oxidase from Bacillus subtilis (2003), Eur. J. Biochem., 270, 1474-1482.
Organisms: Bacillus subtilis
Reaction and mechanism: glycine + H2O + O2 = glyoxylate + NH3 + H2O2 (ternary complex sequential mechanism)
Substrates and products: D-Pro + H2O + O2 -> ? + NH3 + H2O2; glycine + H2O + O2 -> glyoxylate + NH3 + H2O2; glycine oxidase is converted to a two-electron reduced form upon anaerobic reduction with the individual substrates and its reductive half-reaction is reversible; sarcosine + H2O + O2 -> glyoxylate + methylamine + H2O2
KM: 0.38 mM for O2 (reaction with Gly); 0.42 mM for O2 (reaction with sarcosine); 0.44 mM for O2 (reaction with D-Pro); 2.6 mM for sarcosine; 3.8 mM for Gly; 76.5 mM for D-Pro
kcat: 3.5 s-1 for D-Pro; 4 s-1 for Gly; 4.2 s-1 for sarcosine

Settembre, E.C.; Dorrestein, P.C.; Park, J.H.; Augustine, A.M.; Begley, T.P.; Ealick, S.E. Structural and mechanistic studies on ThiO, a glycine oxidase essential for thiamin biosynthesis in Bacillus subtilis (2003), Biochemistry, 42, 2971-2981.
Organisms: Bacillus subtilis
Protein: thiO (O31616)
Natural substrates and products: cyclopropylglycine + H2O + O2 -> ? (enzyme is required for the biosynthesis of the thiazole moiety of thiamine diphosphate)
Substrates and products: cyclopropylglycine + H2O + O2 -> ?; D-Ala + H2O + O2 -> pyruvate + NH3 + H2O2 (no activity with D-Ala)
Cofactors: FAD (FAD-dependent enzyme)
KM: 1.12 mM for Gly; 1.17 mM for cyclopropylglycine
kcat: 0.4 s-1 for D-Ala; 1.14 s-1 for cyclopropylglycine; 1.2 s-1 for Gly

Job, V.; Molla, G.; Pilone, M.S.; Pollegioni, L. Overexpression of a recombinant wild-type anf His-tagged Bacillus subtilis glycine oxidase in Escherichia coli (2002), Eur. J. Biochem., 269, 1456-1463.
Organisms: Bacillus subtilis
Substrates and products: D-2-aminobutyrate + H2O + O2 -> 2-oxobutyrate + H2O2 (as active as sarcosine); D-Ala + H2O + O2 -> pyruvate + NH3 + H2O2 (about 115% of the activity with sarcosine); D-Arg + H2O + O2 -> ? + H2O2 (about 35% of the activity with sarcosine); D-His + H2O + O2 -> ? + H2O2 (about 25% of the activity with sarcosine); D-Ile + H2O + O2 -> 3-methyl-2-oxopentanoate + H2O2 (about 30% of the activity with sarcosine); D-Leu + H2O + O2 -> 4-methyl-2-oxopentanoate + H2O2 (about 35% of the activity with sarcosine); D-pipecolate + H2O + O2 -> ? + H2O2 (about 85% of the activity with sarcosine); D-Pro + H2O + O2 -> ? + H2O2 (about 120% of the activity with sarcosine); D-Val + H2O + O2 -> 3-methyl-2-oxobutanoate + H2O2 (about 35% of the activity with sarcosine); glycine + H2O + O2 -> glyoxylate + NH3 + H2O2 (as active as sarcosine); the enzyme is strictly stereospecific as it only catalyzes the oxidation of the D-isomer; N-ethylglycine + H2O + O2 -> glyoxylate + ethylamine + H2O2 (about 65% of the activity with sarcosine); N-methyl-D-Ala + H2O + O2 -> pyruvate + methylamine + H2O2 (about 110% of the activity with sarcosine); sarcosine + H2O + O2 -> glyoxylate + methylamine + H2O2
Cofactors: FAD (tight binding of coenzyme to the protein moiety, addition of exogenous FAD or FMN to the assay mixture does not increase enzyme activity)
Specific activity: 0.568 µmol/min/mg (wild-type enzyme); 1.06 µmol/min/mg (His-tagged chimeric glycine oxidase)
Subunits: tetramer (4 * 46600, recombinant glycine oxidase, SDS-PAGE); tetramer (4 * 49400, recombinant His-tagged chimeric glycine oxidase)
Molecular weight: 46600 Da (4 * 46600, recombinant glycine oxidase, SDS-PAGE); 49400 Da (4 * 49400, recombinant His-tagged chimeric glycine oxidase); 166400 Da (recombinant His-tagged chimeric glycine oxidase, gel filtration); 187600 Da (recombinant glycine oxidase, gel filtration)
pH optimum: 10 (reaction with sarcosine)
pH range: 8-11 (pH 8.0: about 55% of maximal activity, pH 11.0: about 55% of maximal activity, reaction with sarcosine)
Temperature optimum: increase in activity with no evidence for any plateau or decrease up to 60°C, reaction with sarcosine
Temperature range: 15-60 °C (increase in activity with no evidence for any plateau or decrease up to 60°C, reaction with sarcosine)
pI: 6 (theoretical value, His-tagged chimeric enzyme); 6 (theoretical value, wild-type enzyme)
pH stability: 7-8.5 (25°C, 300 min, maximal stability)
Thermal stability: 35 °C (pH 7.0, 30 min, stable up to); 45 °C (pH 7.0, 30 min, about 30% loss of activity); 46 °C (Tm-value, after 30 min); 50 °C (pH 7.0, 30 min, about 75% loss of activity); 60 °C (pH 7.0, 30 min, complete loss of activity)
Storage: -80°C, pH 7.5, both glycine oxidase and His-tagged glycine oxidase are stable for months
Cloning: production of a recombinant plasmid, pT7-GO by insertion of the DNA encoding for glycine oxidase into the multiple cloning site of the expression vector pT7.7. The pT7-glycine oxidase encodes a fully active fusion protein with six additional residues at the N-terminus of glycine oxidase. In BL21(DE3)pLysS Escherichia coli cells, and under optimal isopropyl thio-beta-D-galactoside induction conditions, soluble and active chimeric glycine oxidase is expressed up to 1.14 U per mg of cell. An N-terminally His-tagged glycine oxidase is also successfully expressed in Escherichia coli as a soluble protein and a fully active holoenzyme
Purification: wild-type enzyme and His-tagged chimeric glycine oxidase

Mörtl, M.; Diedrichs, K.; Welte, W.; Molla, G.; Motteran, L.; Andriolo, G.; Pilone, M.S.; Pollegioni, L. Structure-function correlation in glycine oxidase from Bacillus subtilis (2004), J. Biol. Chem., 279, 29718-29727.
Organisms: Bacillus subtilis
Protein: thiO (O31616)
Natural substrates and products: a general catabolic role of the enzyme on primary or secondary amines is excluded, because the expression of glycine oxidase is not inducible by Gly, sarcosine, or D-Ala as carbon or nitrogen source
Substrates and products: sarcosine + H2O + O2 -> glyoxylate + methylamine + H2O2
Cofactors: FAD
Subunits: tetramer
pH stability: 6.5-9.5 (the tetrameric state of the enzyme is not affected by pH in the pH range 6.5-9.5)
Stability: tetrameric enzyme is strongly resistant to proteolysis, only the N-terminus is sensitive to proteases; thiocyanate, up to 1 mM, decreases stability of the tetrameric enzyme in solution
Crystal structure: hanging drop vapor diffusion method

Martinez-Martinez, I.; Navarro-Fernandez, J.; Lozada-Ramirez, J.D.; Garcia-Carmona, F.; Sanchez-Ferrer, A. Maximization of production of his-tagged glycine oxidase and its M261 mutant proteins (2006), Biotechnol. Prog., 22, 647-652.
Organisms: Bacillus subtilis
Natural substrates and products: D-alanine + H2O + O2 -> pyruvate + NH3 + H2O2; D-proline + H2O + O2 -> ?; glycine + H2O + O2 -> glyoxylate + NH3 + H2O2; glycine-ethyl-ester + H2O + O2 -> ?; N-ethylglycine + H2O + O2 -> glyoxylate + ethylamine + H2O2; sarcosine + H2O + O2 -> glyoxylate + methylamine + H2O2
Cofactors: FAD
KM: 0.18 mM for glycine (M261Y mutant); 0.23 mM for sarcosine (M261Y mutant); 0.29 mM for glycine-ethyl-ester (M261Y mutant); 0.56 mM for glycine (M261 wild type); 0.57 mM for sarcosine (M261 wild type); 0.58 mM for sarcosine (M261H mutant); 0.71 mM for N-ethyl-glycine (M261Y mutant); 0.97 mM for glycine (M261H mutant); 1.57 mM for glycine-ethyl-ester (M261H mutant); 1.78 mM for glycine-ethyl-ester (M261 wild type); 2.06 mM for D-proline (M261Y mutant); 2.07 mM for N-ethyl-glycine (M261H mutant); 2.8 mM for N-ethyl-glycine (M261 wild type); 3.91 mM for D-proline (M261H mutant); 8.9 mM for D-proline (M261 wild type); 121.9 mM for D-alanine (M261Y mutant); 155.6 mM for D-alanine (M261H mutant); 315 mM for D-alanine (M261 wild type)
Specific activity: 0.19 µmol/min/mg (crude extract); 0.21 µmol/min/mg (purification step ultrafiltration); 1.2 µmol/min/mg (purification step HiTrap chelating chromatography)
Variants: M261H (decreased in Km compared with the wild type); M261Y (decreased in Km compared with the wild type)
Subunits: homotetramer
Molecular weight: 42000 Da (monomer, determined by SDS-PAGE); 172000 Da (homotetramer, determined by gel filtration)
pH optimum: 8.5 (activity assay)
Temperature optimum: 37 °C (activity assay)
Storage: -80°C, 75 mM sodium diphosphate buffer, pH 8.5, 10% glycerol
Cloning: cloning of the glycine oxidase gene from Bacillus subtilis ATCC 6633 into the Rosetta Escherichia coli strain which contains the pRARE plasmid, inserting of the gene into the pET28a expression vector
Purification: using ultrafiltation and a HiTrap chelating affinity column
Names used: glycin oxidase; GOX

Boselli, A.; Rosini, E.; Marcone, G.L.; Sacchi, S.; Motteran, L.; Pilone, M.S.; Pollegioni, L.; Molla, G. Glycine oxidase from Bacillus subtilis: role of histidine 244 and methionine 261 (2007), Biochimie, 89, 1372-1380.
Organisms: Bacillus subtilis
Substrates and products: D-alanine + H2O + O2 -> pyruvate + NH3 + H2O2; D-proline + H2O + O2 -> ?; glycine + H2O + O2 -> glyoxylate + NH3 + H2O2; sarcosine + H2O + O2 -> glyoxylate + methylamine + H2O2
Cofactors: FAD (contains one molecule of non-covalently bound FAD per subunit)
KM: 0.6 mM for glycine (apparent value for mutant enzyme H244F, at 25°C and pH 8.5); 0.7 mM for glycine (apparent value for wild type enzyme, at 25°C and pH 8.5); 0.7 mM for sarcosine (apparent value for wild type enzyme, at 25°C and pH 8.5); 0.8 mM for glycine (apparent value for mutant enzyme H244Q, at 25°C and pH 8.5); 1.4 mM for sarcosine (apparent value for mutant enzyme H244F, at 25°C and pH 8.5); 1.9 mM for glycine (apparent value for mutant enzyme H244N, at 25°C and pH 8.5); 2.1 mM for sarcosine (apparent value for mutant enzyme H244N, at 25°C and pH 8.5); 2.8 mM for sarcosine (apparent value for mutant enzyme H244Q, at 25°C and pH 8.5); 4-10 mM for D-alanine (apparent value for mutant enzyme M261Y, at 25°C and pH 8.5); 11 mM for sarcosine (apparent value for mutant enzyme M261H, at 25°C and pH 8.5); 11 mM for sarcosine (apparent value for mutant enzyme M261Y, at 25°C and pH 8.5); 17 mM for D-proline (apparent value for wild type enzyme, at 25°C and pH 8.5); 18 mM for glycine (apparent value for mutant enzyme M261Y, at 25°C and pH 8.5); 26 mM for D-proline (apparent value for mutant enzyme H244F, at 25°C and pH 8.5); 26 mM for D-proline (apparent value for mutant enzyme H244N, at 25°C and pH 8.5); 27 mM for D-proline (apparent value for mutant enzyme H244Q, at 25°C and pH 8.5); 28 mM for glycine (apparent value for mutant enzyme M261H, at 25°C and pH 8.5); 280 mM for D-proline (apparent value for mutant enzyme M261H, at 25°C and pH 8.5); 285 mM for D-proline (apparent value for mutant enzyme M261Y, at 25°C and pH 8.5); 350 mM for D-alanine (apparent value for mutant enzyme H244Q, at 25°C and pH 8.5); 420 mM for D-alanine (apparent value for mutant enzyme H244N, at 25°C and pH 8.5); 490 mM for D-alanine (apparent value for wild type enzyme, at 25°C and pH 8.5); 530 mM for D-alanine (apparent value for mutant enzyme H244F, at 25°C and pH 8.5); 2000 mM for D-alanine (Km above 2000 mM, apparent value for mutant enzyme M261H, at 25°C and pH 8.5)
kcat: 0.3 s-1 for D-proline (apparent value for mutant enzyme H244N, at 25°C and pH 8.5); 0.3 s-1 for glycine (apparent value for mutant enzyme M261Y, at 25°C and pH 8.5); 0.33 s-1 for D-alanine (kcat above 0.33 1/s, apparent value for mutant enzyme M261H, at 25°C and pH 8.5); 0.38 s-1 for D-proline (apparent value for mutant enzyme M261Y, at 25°C and pH 8.5); 0.47 s-1 for D-alanine (apparent value for mutant enzyme M261Y, at 25°C and pH 8.5); 0.47 s-1 for sarcosine (apparent value for mutant enzyme M261Y, at 25°C and pH 8.5); 0.5 s-1 for D-proline (apparent value for wild type enzyme, at 25°C and pH 8.5); 0.55 s-1 for glycine (apparent value for mutant enzyme M261H, at 25°C and pH 8.5); 0.6 s-1 for glycine (apparent value for wild type enzyme, at 25°C and pH 8.5); 0.6 s-1 for sarcosine (apparent value for wild type enzyme, at 25°C and pH 8.5); 0.62 s-1 for D-proline (apparent value for mutant enzyme M261H, at 25°C and pH 8.5); 0.73 s-1 for sarcosine (apparent value for mutant enzyme M261H, at 25°C and pH 8.5); 0.75 s-1 for D-alanine (apparent value for mutant enzyme H244N, at 25°C and pH 8.5); 0.78 s-1 for glycine (apparent value for mutant enzyme H244F, at 25°C and pH 8.5); 0.92 s-1 for D-alanine (apparent value for wild type enzyme, at 25°C and pH 8.5); 1.08 s-1 for sarcosine (apparent value for mutant enzyme H244F, at 25°C and pH 8.5); 1.08 s-1 for D-alanine (apparent value for mutant enzyme H244Q, at 25°C and pH 8.5); 1.12 s-1 for sarcosine (apparent value for mutant enzyme H244Q, at 25°C and pH 8.5); 1.2 s-1 for glycine (apparent value for mutant enzyme H244Q, at 25°C and pH 8.5); 1.23 s-1 for D-proline (apparent value for mutant enzyme H244Q, at 25°C and pH 8.5); 1.3 s-1 for glycine (apparent value for mutant enzyme H244N, at 25°C and pH 8.5); 1.33 s-1 for sarcosine (apparent value for mutant enzyme H244N, at 25°C and pH 8.5); 1.35 s-1 for D-proline (apparent value for mutant enzyme H244F, at 25°C and pH 8.5); 1.5 s-1 for D-alanine (apparent value for mutant enzyme H244F, at 25°C and pH 8.5)
Variants: H244F (shows increased kcat value for glycine compared to the wild type enzyme, the mutation does not affect the expression of glycine oxidase and the physicochemical properties of bound FAD); H244N (shows increased kcat value for glycine compared to the wild type enzyme, the mutation does not affect the expression of glycine oxidase and the physicochemical properties of bound FAD); H244Q (shows increased kcat value compared to the wild type enzyme, the mutation does not affect the expression of glycine oxidase and the physicochemical properties of bound FAD); M261H (shows decreased kcat value for glycine compared to the wild type enzyme, the mutation does not affect the expression of glycine oxidase and the physicochemical properties of bound FAD); M261Y (shows decreased kcat value for glycine compared to the wild type enzyme, the mutation does not affect the expression of glycine oxidase and the physicochemical properties of bound FAD)
Cloning: expressed in Escherichia coli strain BL21(DE3)pLysS
Purification: HiTrap chelating affinity chromatography

Martinez-Martinez, I.; Kaiser, C.; Rohde, A.; Ellert, A.; Garcia-Carmona, F.; Sanchez-Ferrer, A.; Luttmann, R. High-level production of Bacillus subtilis glycine oxidase by fed-batch cultivation of recombinant Escherichia coli Rosetta (DE3) (2007), Biotechnol. Prog., 23, 645-651.
Organisms: Bacillus subtilis
Substrates and products: glycine + H2O + O2 -> glyoxylate + NH3 + H2O2
Cloning: expressed in Escherichia coli Rosetta (DE3) cells Rosetta under the strong inducible T7 promotor of the pET28a vector
Names used: GOX

Martinez-Martinez, I.; Navarro-Fernandez, J.; Garcia-Carmona, F.; Sanchez-Ferrer, A. Implication of a mutation in the flavin binding site on the specific activity and substrate specificity of glycine oxidase from Bacillus subtilis produced by directed evolution (2008), J. Biotechnol., 133, 1-8.
Organisms: Bacillus subtilis
Protein: thiO (O31616)
Substrates and products: D-alanine + H2O + O2 -> pyruvate + NH3 + H2O2; D-methionine + H2O + O2 -> ?; D-phenylalanine + H2O + O2 -> phenylpyruvate + NH3 + H2O2; D-pipecolate + H2O + O2 -> ?; D-proline + H2O + O2 -> ?; glycine + H2O + O2 -> glyoxylate + NH3 + H2O2; glycine-ethyl-ester + H2O + O2 -> ?; N-ethylglycine + H2O + O2 -> glyoxylate + ethylamine + H2O2; sarcosine + H2O + O2 -> glyoxylate + methylamine + H2O2
KM: 0.4 mM for glycine (mutant enzyme I15V, in 0.4 mM 4-aminoantipyrine, 7 mM phenol, 4.4 U/ml horseradish peroxidase, 0.0002 mM FAD, and 75 mM sodium diphosphate (pH 8.5) at 37°C); 0.5 mM for N-ethylglycine (mutant enzyme I15V, in 0.4 mM 4-aminoantipyrine, 7 mM phenol, 4.4 U/ml horseradish peroxidase, 0.0002 mM FAD, and 75 mM sodium diphosphate (pH 8.5) at 37°C); 0.51 mM for sarcosine (mutant enzyme I15V, in 0.4 mM 4-aminoantipyrine, 7 mM phenol, 4.4 U/ml horseradish peroxidase, 0.0002 mM FAD, and 75 mM sodium diphosphate (pH 8.5) at 37°C); 0.6 mM for glycine-ethyl-ester (mutant enzyme I15V, in 0.4 mM 4-aminoantipyrine, 7 mM phenol, 4.4 U/ml horseradish peroxidase, 0.0002 mM FAD, and 75 mM sodium diphosphate (pH 8.5) at 37°C); 0.6 mM for glycine (wild type enzyme, in 0.4 mM 4-aminoantipyrine, 7 mM phenol, 4.4 U/ml horseradish peroxidase, 0.0002 mM FAD, and 75 mM sodium diphosphate (pH 8.5) at 37°C); 0.6 mM for sarcosine (wild type enzyme, in 0.4 mM 4-aminoantipyrine, 7 mM phenol, 4.4 U/ml horseradish peroxidase, 0.0002 mM FAD, and 75 mM sodium diphosphate (pH 8.5) at 37°C); 1.8 mM for glycine-ethyl-ester (wild type enzyme, in 0.4 mM 4-aminoantipyrine, 7 mM phenol, 4.4 U/ml horseradish peroxidase, 0.0002 mM FAD, and 75 mM sodium diphosphate (pH 8.5) at 37°C); 2.8 mM for N-ethylglycine (wild type enzyme, in 0.4 mM 4-aminoantipyrine, 7 mM phenol, 4.4 U/ml horseradish peroxidase, 0.0002 mM FAD, and 75 mM sodium diphosphate (pH 8.5) at 37°C); 7.9 mM for D-proline (mutant enzyme I15V, in 0.4 mM 4-aminoantipyrine, 7 mM phenol, 4.4 U/ml horseradish peroxidase, 0.0002 mM FAD, and 75 mM sodium diphosphate (pH 8.5) at 37°C); 8.9 mM for D-proline (wild type enzyme, in 0.4 mM 4-aminoantipyrine, 7 mM phenol, 4.4 U/ml horseradish peroxidase, 0.0002 mM FAD, and 75 mM sodium diphosphate (pH 8.5) at 37°C); 217 mM for D-alanine (mutant enzyme I15V, in 0.4 mM 4-aminoantipyrine, 7 mM phenol, 4.4 U/ml horseradish peroxidase, 0.0002 mM FAD, and 75 mM sodium diphosphate (pH 8.5) at 37°C); 290 mM for D-pipecolate (mutant enzyme I15V, in 0.4 mM 4-aminoantipyrine, 7 mM phenol, 4.4 U/ml horseradish peroxidase, 0.0002 mM FAD, and 75 mM sodium diphosphate (pH 8.5) at 37°C); 315 mM for D-alanine (wild type enzyme, in 0.4 mM 4-aminoantipyrine, 7 mM phenol, 4.4 U/ml horseradish peroxidase, 0.0002 mM FAD, and 75 mM sodium diphosphate (pH 8.5) at 37°C); 2000 mM for D-pipecolate (wild type enzyme, in 0.4 mM 4-aminoantipyrine, 7 mM phenol, 4.4 U/ml horseradish peroxidase, 0.0002 mM FAD, and 75 mM sodium diphosphate (pH 8.5) at 37°C)
Specific activity: 0.9 µmol/min/mg (mutant enzyme I15V, from crude extract); 8.6 µmol/min/mg (mutant enzyme I15V, after 9.3fold purification)
Variants: I15V (the mutant exhibits a 7fold higher specific activity compared to the wild type enzyme)
Subunits: homotetramer (4 * 43000, SDS-PAGE); homotetramer (4 * 40500, gel filtration)
Molecular weight: 40500 Da (4 * 40500, gel filtration); 43000 Da (4 * 43000, SDS-PAGE); 162000 Da (gel filtration); 172000 Da (SDS-PAGE)
pH stability: 6.5-9.5 (the incubation of both enzymes for 1 h shows highest stability between pH 6.5 and pH 9.5, the mutant enzyme is also stable at pH below pH 6.5 retaining about 70% of its initial activity, this stability at a lower pH is in contrast to the sharp decrease in pH-stability showed by wild type GOX which retains only about 37% of the initial activity)
Thermal stability: 60-80 °C (at 60°C, the I15V mutant shows a similar profile than the wild type enzyme but with lower residual activity after 20 min, at 65°C the mutant goes through activation (160%) during the first 15 min, the activity then falls with a time-dependent trend and reaches a half-life value similar to the wild type enzyme, at higher temperatures (70-80°C) the activity decreases rapidly in both cases, but with half-life value higher for I15V mutant than for wild type enzyme)
Storage: -80°C, 75 mM sodium diphosphate buffer pH 8.5 containing 10% glycerol, several months, no loss of activity
Cloning: expressed in Escherichia coli Rosetta (DE3) cells
Purification: 100 kDa ultrafiltration, HisTrap FF Ni2+-chelating affinity column chromatography, and phenyl-Sepharose FF hydrophobic column chromatography
Names used: GOX

Martinez-Martinez, I.; Navarro-Fernandez, J.; Garcia-Carmona, F.; Takami, H.; Sanchez-Ferrer, A. Characterization and structural modeling of a novel thermostable glycine oxidase from Geobacillus kaustophilus HTA426 (2008), Proteins, 70, 1429-1441.
Organisms: Geobacillus kaustophilus
Substrates and products: cephalosporin C + H2O + O2 -> ?; D-alanine + H2O + O2 -> pyruvate + NH3 + H2O2; D-arginine + H2O + O2 -> ?; D-aspartate + H2O + O2 -> ?; D-methionine + H2O + O2 -> 4-(methylsulfanyl)-2-oxobutanoic acid + NH3 + H2O2; D-norvaline + H2O + O2 -> 2-oxopentanoic acid + NH3 + H2O2; D-phenylalanine + H2O + O2 -> phenylpyruvate + NH3 + H2O2; D-pipecolate + H2O + O2 -> ?; D-proline + H2O + O2 -> ?; D-valine + H2O + O2 -> 3-methyl-2-oxobutanoic acid + NH3 + H2O2; glycine + H2O + O2 -> glyoxylate + NH3 + H2O2; glycine-ethyl-ester + H2O + O2 -> ?; no activity with butilamine, benzilamine, D-histidine, D-leucine, L-proline, D-tryptophan, and D-tyrosine; N-ethylglycine + H2O + O2 -> glyoxylate + ethylamine + H2O2; sarcosine + H2O + O2 -> glyoxylate + methylamine + H2O2
Cofactors: FAD (flavoenzyme containing noncovalently bound FAD)
KM: 0.22 mM for N-ethylglycine (in 0.4 mM 4-aminoantipyrine, 7 mM phenol, 4.4 U/ml horseradish peroxidase, 0.0002 mM FAD, and 75 mM sodium diphosphate, at pH 8.5 and 37°C); 0.25 mM for glycine (in 0.4 mM 4-aminoantipyrine, 7 mM phenol, 4.4 U/ml horseradish peroxidase, 0.0002 mM FAD, and 75 mM sodium diphosphate, at pH 8.5 and 37°C); 0.45 mM for sarcosine (in 0.4 mM 4-aminoantipyrine, 7 mM phenol, 4.4 U/ml horseradish peroxidase, 0.0002 mM FAD, and 75 mM sodium diphosphate, at pH 8.5 and 37°C); 0.52 mM for glycine-ethyl-ester (in 0.4 mM 4-aminoantipyrine, 7 mM phenol, 4.4 U/ml horseradish peroxidase, 0.0002 mM FAD, and 75 mM sodium diphosphate, at pH 8.5 and 37°C); 9.3 mM for D-proline (in 0.4 mM 4-aminoantipyrine, 7 mM phenol, 4.4 U/ml horseradish peroxidase, 0.0002 mM FAD, and 75 mM sodium diphosphate, at pH 8.5 and 37°C); 20.6 mM for D-alanine (in 0.4 mM 4-aminoantipyrine, 7 mM phenol, 4.4 U/ml horseradish peroxidase, 0.0002 mM FAD, and 75 mM sodium diphosphate, at pH 8.5 and 37°C); 221.8 mM for D-pipecolate (in 0.4 mM 4-aminoantipyrine, 7 mM phenol, 4.4 U/ml horseradish peroxidase, 0.0002 mM FAD, and 75 mM sodium diphosphate, at pH 8.5 and 37°C)
Specific activity: 1.75 µmol/min/mg (crude extract, at 37°C and pH 8.5); 11.85 µmol/min/mg (after 6.8fold purification, at 37°C and pH 8.5)
Subunits: homotetramer (4 * 43000, SDS-PAGE); homotetramer (4 * 40000, gel filtration)
Molecular weight: 40000 Da (4 * 40000, gel filtration); 43000 Da (4 * 43000, SDS-PAGE); 160000 Da (gel filtration); 172000 Da (SDS-PAGE)
pH optimum: 8.5
pH stability: 4-9 (a great decrease in stability is only produced at pH values below pH 4.0, shows good stability between pH 6.0 and 9.0)
Thermal stability: 60-70 °C; 95 °C (heat treatment of the protein at 95°C for 5 min results in the release of the FAD cofactor)
Cloning: expressed in Escherichia coli Rosetta (DE3) cells
Purification: HiTrap FF chelating affinity column chromatography and phenyl-Sepharose FF hydrophobic column chromatography
Names used: GOXK

Caldinelli, L.; Pedotti, M.; Motteran, L.; Molla, G.; Pollegioni, L. FAD binding in glycine oxidase from Bacillus subtilis (2009), Biochimie, 91, 1499-1508.
Organisms: Bacillus subtilis
Protein: thiO (O31616)
Cofactors: FAD (the isolated apoprotein species is present in solution as a monomer which rapidly recovers its tertiary structure and converts into the tetrameric holoenzyme following incubation with free FAD)
Variants: A45H/G300C (monomeric in solution. Upon incubation of apoprotein with FAD, neither FAD binding nor enzymatic activity is observed. Slow elimination of urea from partially unfolded mutant in presence of a large excess of FAD and 30% glyccerol does not produce the holoenzyme); G300C (upon incubation of apoprotein with FAD, neither FAD binding nor enzymatic activity is observed. Slow elimination of urea from partially unfolded mutant in presence of a large excess of FAD and 30% glycerol does not produce the holoenzyme)
Subunits: the isolated apoprotein of glycine oxidase shows high protein fluorescence, high exposure of hydrophobic surfaces, and low temperature stability as compared to the holoenzyme
Thermal stability: 48 °C (melting temperature, apoprotein); 56.9 °C (melting temperature, holoenzyme)
Cloning: expression in Escherichia coli
Purification: purification of apoprotein
Renaturation: the isolated apoprotein species is present in solution as a monomer which rapidly recovers its tertiary structure and converts into the tetrameric holoenzyme following incubation with free FAD. The reconstitution process follows a particular two-stage process, the spectral properties of the reconstituted holoenzyme are virtually indistinguishable from those observed with native glycine oxidase, while the activity is only recovered to about 50%. The urea-induced unfolding process of glycine oxidase can be considered as a two-step process. Only a single transition at 4.5 M urea concentration is observed for the apoprotein form. The chemical denaturation of glycine oxidase holoenzyme is partially reversible

Pedotti, M.; Ghisla, S.; Motteran, L.; Molla, G.; Pollegioni, L. Catalytic and redox properties of glycine oxidase from Bacillus subtilis (2009), Biochimie, 91, 604-612.
Organisms: Bacillus subtilis
Protein: thiO (O31616)
Substrates and products: glycine + H2O + O2 -> glyoxylate + NH3 + H2O2 (product: free glycine oxidase forms the anionic red semiquinone upon photoreduction.This species is thermodynamically stable, as indicated by the large separation of the two single-electron reduction potentials of DeltaE 290 mV. The first potential is pH-independent, while the second is dependent. The midpoint reduction potential exhibits a 23.4 mV/pH unit slope, which is consistent with an overall two-electrons/one-proton transfer in the reduction to yield anionic reduced flavin. In the presence of glycolate and at pH 7.5 the potential for the semiquinone-reduced enzyme couple is shifted positively by about 160 mV, this favors a two-electron transfer compared to the free enzyme. Binding of glycolate and sulfite is also affected by pH); sarcosine + H2O + O2 -> glyoxylate + methylamine + H2O2
KM: 0.15 mM for O2 (pH 9.0, 25°C); 0.15 mM for O2 (pH 6.5, 25°C); 0.25 mM for O2 (pH 7.5, 25°C); 0.28 mM for O2 (pH 8.5, 25°C); 0.4 mM for O2 (pH 9.5, 25°C); 0.45 mM for O2 (pH 7.0, 25°C); 3.8 mM for glycine (pH 8.5, 25°C); 5.4 mM for glycine (pH 7.5, 25°C); 5.4 mM for glycine (pH 9.0, 25°C); 5.6 mM for glycine (pH 7.0, 25°C); 9.2 mM for glycine (pH 6.5, 25°C); 14.7 mM for glycine (pH 9.5, 25°C)
kcat: 0.9 s-1 for glycine (pH 6.5, 25°C); 2.4 s-1 for glycine (pH 7.0, 25°C); 3 s-1 for glycine (pH 9.5, 25°C); 3.6 s-1 for glycine (pH 8.0, 25°C); 4 s-1 for glycine (pH 8.5, 25°C); 4.1 s-1 for glycine (pH 9.0, 25°C)
pH optimum: 9-10
pH stability: 6.5-10 (the tetrameric oligomeric state of the holoenzyme is not affected within this range); 7-8 (optimal range for stability)

Pedotti, M.; Rosini, E.; Molla, G.; Moschetti, T.; Savino, C.; Vallone, B.; Pollegioni, L. Glyphosate resistance by engineering the flavoenzyme glycine oxidase (2009), J. Biol. Chem., 284, 36415-36423.
Organisms: Bacillus subtilis
Protein: thiO (O31616)
Substrates and products: D-Ala + H2O + O2 -> ? + NH3 + H2O2 (40% of the activity with sarcosine); D-aminobutanoate + H2O + O2 -> ? + H2O2 (30% of the activity with sarcosine); D-methionine + H2O + O2 -> 4-(methylsulfanyl)-2-oxobutanoic acid + NH3 + H2O2 (25% of the activity with sarcosine); D-pipecolate + H2O + O2 -> ? + H2O2 (70% of the activity with sarcosine); D-Pro + H2O + O2 -> ? + NH3 + H2O2 (110% of the activity with sarcosine); glycine + H2O + O2 -> glyoxylate + NH3 + H2O2 (85% of the activity with sarcosine); glycine-ethyl-ester + H2O + O2 -> ? + H2O2 (90% of the activity with sarcosine); glyphosate + H2O + O2 -> ? + H2O2 (110% of the activity with sarcosine); N-ethylglycine + H2O + O2 -> glyoxylate + ethylamine + H2O2 (120% of the activity with sarcosine); N-methyl-D-Ala + H2O + O2 -> ? + H2O2 (75% of the activity with sarcosine); sarcosine + H2O + O2 -> glyoxylate + methylamine + H2O2
KM: 0.5 mM for glyphosate (mutant G51S/A54R/H244A, pH 8.5, 25°C); 0.7 mM for glycine (wild-type, pH 8.5, 25°C); 1 mM for glyphosate (mutant G51R/A54R, pH 8.5, 25°C); 1.3 mM for glyphosate (mutant G51S/A54R, pH 8.5, 25°C); 1.5 mM for glycine (mutant H244A, pH 8.5, 25°C); 4.4 mM for glyphosate (mutant A54R, pH 8.5, 25°C); 6.5 mM for glyphosate (mutant G51R, pH 8.5, 25°C); 28 mM for glycine (mutant A54R, pH 8.5, 25°C); 35 mM for glycine (mutant G51S/A54R, pH 8.5, 25°C); 38 mM for glycine (mutant Y241H, pH 8.5, 25°C); 41 mM for glyphosate (mutant Y241H, pH 8.5, 25°C); 53 mM for glycine (mutant G51R, pH 8.5, 25°C); 59 mM for glycine (mutant G51R/A54R, pH 8.5, 25°C); 78 mM for glyphosate (mutant H244A, pH 8.5, 25°C); 87 mM for glyphosate (wild-type, pH 8.5, 25°C); 105 mM for glycine (mutant G51S/A54R/H244A, pH 8.5, 25°C)
kcat: 0.35 s-1 for glycine (mutant G51R, pH 8.5, 25°C); 0.6 s-1 for glycine (wild-type, pH 8.5, 25°C); 0.63 s-1 for glycine (mutant H244A, pH 8.5, 25°C); 0.7 s-1 for glycine (mutant G51R/A54R, pH 8.5, 25°C); 0.7 s-1 for glyphosate (mutant G51R/A54R, pH 8.5, 25°C); 0.77 s-1 for glyphosate (mutant H244A, pH 8.5, 25°C); 0.91 s-1 for glyphosate (wild-type, pH 8.5, 25°C); 0.91 s-1 for glycine (mutant G51S/A54R, pH 8.5, 25°C); 0.91 s-1 for glycine (mutant Y241H, pH 8.5, 25°C); 1.05 s-1 for glyphosate (mutant G51S/A54R, pH 8.5, 25°C); 1.05 s-1 for glyphosate (mutant G51S/A54R/H244A, pH 8.5, 25°C); 1.2 s-1 for glycine (mutant A54R, pH 8.5, 25°C); 1.3 s-1 for glyphosate (mutant Y241H, pH 8.5, 25°C); 1.5 s-1 for glyphosate (mutant A54R, pH 8.5, 25°C); 1.5 s-1 for glycine (mutant G51S/A54R/H244A, pH 8.5, 25°C); 1.8 s-1 for glyphosate (mutant G51R, pH 8.5, 25°C)
Variants: A54R (20fold increase in Km for glyphosate); G51R (4000fold increase in the specificity constant for substrate glyphosate); G51R/A54R (5800fold increase in the specificity constant for substrate glyphosate); G51S/A54R (3100fold increase in the specificity constant for substrate glyphosate); G51S/A54R/H244A (210fold increase in catalytic activity and 15000fold increase in the specificity constant for substrate glyphosate. The alpha2-alpha3-loop assumes a different conformation, residue R54 may be the key residue in stabilizing glyphosate binding); H244A (2fold increase in expression yield); Y241H (100fold increase in the specificity constant for substrate glyphosate)
Thermal stability: 34.7 °C (melting temperature, mutant G51R/A54R, determined by following protein and flavin fluorescence); 41.3 °C (melting temperature, mutant G51R, determined by following protein and flavin fluorescence); 44.8 °C (melting temperature, mutant A54R, determined by following protein and flavin fluorescence); 45.3 °C (melting temperature, mutant G51S/A54R, determined by following protein and flavin fluorescence); 45.7 °C (melting temperature, mutant G51S/A54R/H244A, determined by following protein and flavin fluorescence); 56.9 °C (melting temperature, wild-type, determined by following protein and flavin fluorescence)
Cloning: expression in Escherichia coli